Reaction: ATP + L-Fucose <-> ADP + L-Fucose 1-phosphate (SABIO-RK)
Pathways: Amino sugar and nucleotide sugar metabolism; Biosynthesis of nucleotide sugars; Fructose and mannose metabolism; Metabolic pathways
KEGG Reaction: R03161